Organism: Rhizobium leguminosarum bv. viciae

Member: Exopolysaccharide glucosyl ketal-pyruvate-transferase, gene pssM, UniProt Q9FCP2, EC 2.5.1.98
  [4)-beta-D-GlcA-(1->4)-2-O-Ac-beta-D-GlcA-(1->4)-beta-D-Glc-(1->4)-[3-O-(CH3CH(OH)CH2C(O))-(R)-4,6-CH3(COO(-))C-beta-D-Gal-(1->3)-beta-D-Glc-(1->4)-beta-D-Glc-(1->4)-beta-D-Glc-(1->6)]-2-O-Ac-alpha-DGlc-(1->](n) + n phosphoenolpyruvate = [4)-beta-D-GlcA-(1->4)-2-O-Ac-beta-D-GlcA-(1->4)-beta-D-Glc-(1->4)-[3-O-(CH3CH(OH)CH2C(O))-(R)-4,6-CH3(COO(-))C-beta-D-Gal-(1->3)-(S)-4,6-CH3(COO(-))C-beta-D-Glc-(1->4)-beta-D-Glc-(1->4)-beta-D-Glc-(1->6)]-2-O-Ac-alpha-DGlc-(1->](n) + n phosphate [RHEA:32087] PMID:20233262
  Function: Catalyzes the pyruvylation of subterminal glucose in the exopolysaccharide (EPS) repeating unit.
  Evidence for the pathway: experimental (PMID:20233262)

Pathway: Exopolysaccharide biosynthesis in Rhizobium leguminosarum bv. viciae.
